MNXR114450: rifampicin:NADH:oxygen oxidoreductase (2-hydroxy-2,27-secorifampicin-forming; ring-cleaving)

Reaction: NADH + H(+) + O2 + rifampicin = 2-Hydroxy-2,27-secorifampicin + NAD(+) + H2O
Mass and charge balanced.
EC numbers: 1.14.13.211 (rifampicin monooxygenase)

The same reaction in each source database:
- KEGG R11151 (rifampicin:NADH:oxygen oxidoreductase (2-hydroxy-2,27-secorifampicin-forming; ring-cleaving)): Rifampicin + NADH + Oxygen + H+ <=> 2-Hydroxy-2,27-secorifampicin + NAD+ + H2O
